AEBP2
Organism: Homo sapiens
Modification: methylation
Protein name: Zinc finger protein AEBP2

Substrates and sites (the sources may list a subunit or partner of the modifying enzyme):
- H3C3: Lys28 [SIGNOR; PMID 24987060]